CDK6: innate immunity interactions
Curated in InnateDB. Organism: Homo sapiens.

RECQL physically associates with CDK6 promoter (physical association; CDK6 DNA). chromatin immunoprecipitation assay, epithelial cell, breast adenocarcinoma cell line, PMID 24932474